Ribosylparomamine (cpd17986) in ModelSEED biochemistry

formula C17H36N3O11, charge 3; SMILES [NH3+][C@H]1[C@@H](O[C@H]2[C@H](O[C@@H]3O[C@H](CO)[C@@H](O)[C@H]3O)[C@@H](O)[C@H]([NH3+])C[C@@H]2[NH3+])O[C@H](CO)[C@@H](O)[C@@H]1O; InChIKey QTUJBJINYXOXOU-VVPCINPTSA-Q

Synonyms: 5-Ribosylparomamine; 5-ribosylparomamine

KEGG C18002; MetaCyc CPD-14185

Formed in:
- H2O [inside] + ATP [inside] + Ribosylparomamine [inside] => ADP [inside] + Phosphate [inside] + H+ [inside] + Ribosylparomamine [outside] (rxn18813, EC 3.6.3.44)
- H2O + 5''-phosphoribosylparomamine => Phosphate + Ribosylparomamine (rxn23467, EC 3.1.3.-)
Consumed in:
- UDP-N-acetylglucosamine + Ribosylparomamine <=> UDP + H+ + 2'''-acetyl-6'''-hydroxyparomomycin (rxn23468, EC 2.4.1.-)